MNXR132451: reaction in the MetaNetX namespace

Reaction: 2 Caldesmon (MNXM16501) + Myosin heavy chain (MNXM19523) = Caldesmon-HMM complex (MNXM167372)
Not balanced or not checked.
Compounds:
- Caldesmon (MNXM16501; keggC:C00759)
- Myosin heavy chain (MNXM19523; keggC:C02707), C5H8N2O3*2, charge 0, SMILES [*]NC(=O)[C@@H](NC([*])=O)[C@@H](C)O
- Caldesmon-HMM complex (MNXM167372; sabiorkM:29611)

The same reaction in each source database:
- SABIO-RK 13907: 2 Caldesmon + Myosin heavy chain = Caldesmon-HMM complex
